ANP32A-AR complex
Homo sapiens, CORUM

Interestingly, ANP32A (pp32) interaction with the androgen receptor (AR) is decreased in the presence of AR ligand (Metribolone; R1881).

Synonyms: AR-pp32 complex
Functions: nucleus; cellular response to hormone stimulus; positive regulation of DNA-templated transcription
Drugs: Using luciferase reporter gene experiments in LNCaP cells, it was shown that (the non-FDA approved drug) Metribolone (R1881) increases the activity of the ANP32A-AR complex (PMID: 16009334).
Cell line: LNCaP cells; HEK293 cells
Purification: coimmunoprecipitation
Reference: PMID 16009334

Subunits (2):
- ANP32A (acidic nuclear phosphoprotein 32 family member A): Acidic leucine-rich nuclear phosphoprotein 32 family member A
- AR (androgen receptor): Androgen receptor
